Organism: Homo sapiens
Category: Drug Action

Compounds and other labels in the diagram
Buspirone

Pathway: Buspirone Drug Metabolism Action Pathway (PW144612)